Type: synthetic organic

Targets:
- mitogen-activated protein kinase 1 [MAPK1] (inhibitor, inhibition; pKi 6.8; human; PMID 16139248)
- mitogen-activated protein kinase 3 [MAPK3] (inhibitor, inhibition; pKi 6.4; human; PMID 16139248)

Ligand: ERK inhibitor II